Text mining of the figure suggests these Homo sapiens genes: IL36RN, MYD88, CXCL10, CXCL11, CXCL12, CXCL13, CXCL14, CXCL9, PF4, CXCL1, CXCL2, CXCL3, CXCL5, CXCL6, CXCL8, PPBP, MAPK1, MAPK3, MAPK11, MAPK12, MAPK13, MAPK14, MAPK8, MAPK9, MAPK10, NFKB1, FOS, FOSB, JUN, JUNB, JUND, ANGPT1, ANGPT2, ANGPT4, AREG, BDNF, CSF1, EFNA1, EFNA2, EFNA3, EFNA4, EFNA5, EGF, EREG, FGF1, FGF10, FGF16, FGF17, FGF18, FGF19, FGF2, FGF20, FGF21, FGF22, FGF23, FGF3, FGF4, FGF5, FGF6, FGF7, FGF8, FGF9, FLT3LG, HGF, IGF1, IGF2, INS, KITLG, NGF, NTF3, NTF4, PDGFA, PDGFB, PDGFC, PDGFD, PGF, TGFA, VEGFA, VEGFB, VEGFC, VEGFD, IRAK1, IL1RAP

Caption: IL-36 signaling pathway. IL-36α, IL-36β, and IL-36γ bind to IL-36R leading to its dimerization with IL-1RAcP. The active receptor triggers intracellular signaling cascades involving MyD88, IRAK, and MAPK to induce NF-kB- and AP-1-dependent expression of pro-inflammatory cytokines, chemokines, and secondary mediators of the inflammatory response. IL-36Ra and IL-38 bind to IL-36R inhibiting receptor dimerization and activation.
Paper: IL-36 Cytokines: Regulators of Inflammatory Responses and Their Emerging Role in Immunology of Reproduction. José Martin Murrieta-Coxca, et al. Int J Mol Sci. 2019 Apr;20(7):1649. PMC6479377, F2
Pathway figure: IL-36 signaling pathway
